Source: MiMeDB, the Microbial Metabolites Database

Reactions (main precursor => main product):
CL(16:1(11Z)/16:1(11Z)/16:1(11Z)/24:1(11Z)) => 2-MLCL(16:1(11Z)/0:0/16:1(11Z)/24:1(11Z)); enzyme: Cardiolipin-specific deacylase 1, mitochondrial; found in 2 microbes, among them Saccharomyces cerevisiae, Schizosaccharomyces pombe; source RHEA
CL(16:1(11Z)/16:1(11Z)/16:1(11Z)/24:1(9Z)) => 2-MLCL(16:1(11Z)/0:0/16:1(11Z)/24:1(9Z)); enzyme: Cardiolipin-specific deacylase 1, mitochondrial; found in 2 microbes, among them Saccharomyces cerevisiae, Schizosaccharomyces pombe; source RHEA
CL(16:1(11Z)/16:1(11Z)/16:1(9Z)/16:1(11Z)) => 2-MLCL(16:1(11Z)/0:0/16:1(9Z)/16:1(11Z)); enzyme: Cardiolipin-specific deacylase 1, mitochondrial; found in 2 microbes, among them Saccharomyces cerevisiae, Schizosaccharomyces pombe; source RHEA
CL(16:1(11Z)/16:1(11Z)/16:1(9Z)/16:1(9Z)) => 2-MLCL(16:1(11Z)/0:0/16:1(9Z)/16:1(11Z)); enzyme: Cardiolipin-specific deacylase 1, mitochondrial; found in 2 microbes, among them Saccharomyces cerevisiae, Schizosaccharomyces pombe; source RHEA
CL(16:1(11Z)/16:1(11Z)/16:1(9Z)/18:0) => 2-MLCL(16:1(11Z)/0:0/16:1(9Z)/18:0); enzyme: Cardiolipin-specific deacylase 1, mitochondrial; found in 2 microbes, among them Saccharomyces cerevisiae, Schizosaccharomyces pombe; source RHEA
CL(16:1(11Z)/16:1(11Z)/16:1(9Z)/18:1(11Z)) => 2-MLCL(16:1(11Z)/0:0/16:1(9Z)/18:1(11Z)); enzyme: Cardiolipin-specific deacylase 1, mitochondrial; found in 2 microbes, among them Saccharomyces cerevisiae, Schizosaccharomyces pombe; source RHEA
CL(16:1(11Z)/16:1(11Z)/16:1(9Z)/18:1(9Z)) => 2-MLCL(16:1(11Z)/0:0/16:1(9Z)/18:1(9Z)); enzyme: Cardiolipin-specific deacylase 1, mitochondrial; found in 2 microbes, among them Saccharomyces cerevisiae, Schizosaccharomyces pombe; source RHEA
CL(16:1(11Z)/16:1(11Z)/16:1(9Z)/20:0) => 2-MLCL(16:1(11Z)/0:0/16:1(9Z)/20:0); enzyme: Cardiolipin-specific deacylase 1, mitochondrial; found in 2 microbes; source RHEA
CL(16:1(11Z)/16:1(11Z)/16:1(9Z)/20:1(11Z)) => 2-MLCL(16:1(11Z)/0:0/16:1(9Z)/20:1(11Z)); enzyme: Cardiolipin-specific deacylase 1, mitochondrial; found in 2 microbes, among them Saccharomyces cerevisiae, Schizosaccharomyces pombe; source RHEA
CL(16:1(11Z)/16:1(11Z)/16:1(9Z)/20:1(13Z)) => 2-MLCL(16:1(11Z)/0:0/16:1(9Z)/20:1(13Z)); enzyme: Cardiolipin-specific deacylase 1, mitochondrial; found in 2 microbes, among them Saccharomyces cerevisiae, Schizosaccharomyces pombe; source RHEA
CL(16:1(11Z)/16:1(11Z)/16:1(9Z)/22:0) => 2-MLCL(16:1(11Z)/0:0/16:1(9Z)/22:0); enzyme: Cardiolipin-specific deacylase 1, mitochondrial; found in 2 microbes, among them Saccharomyces cerevisiae, Schizosaccharomyces pombe; source RHEA
CL(16:1(11Z)/16:1(11Z)/16:1(9Z)/22:1(11Z)) => 2-MLCL(16:1(11Z)/0:0/16:1(9Z)/22:1(11Z)); enzyme: Cardiolipin-specific deacylase 1, mitochondrial; found in 2 microbes, among them Saccharomyces cerevisiae, Schizosaccharomyces pombe; source RHEA
CL(16:1(11Z)/16:1(11Z)/16:1(9Z)/22:1(9Z)) => 2-MLCL(16:1(11Z)/0:0/16:1(9Z)/22:1(9Z)); enzyme: Cardiolipin-specific deacylase 1, mitochondrial; found in 2 microbes, among them Saccharomyces cerevisiae, Schizosaccharomyces pombe; source RHEA
CL(16:1(11Z)/16:1(11Z)/16:1(9Z)/24:0) => 2-MLCL(16:1(11Z)/0:0/16:1(9Z)/24:0); enzyme: Cardiolipin-specific deacylase 1, mitochondrial; found in 2 microbes, among them Saccharomyces cerevisiae, Schizosaccharomyces pombe; source RHEA
CL(16:1(11Z)/16:1(11Z)/16:1(9Z)/24:1(11Z)) => 2-MLCL(16:1(11Z)/0:0/16:1(9Z)/24:1(11Z)); enzyme: Cardiolipin-specific deacylase 1, mitochondrial; found in 2 microbes, among them Saccharomyces cerevisiae, Schizosaccharomyces pombe; source RHEA
CL(16:1(11Z)/16:1(11Z)/16:1(9Z)/24:1(9Z)) => 2-MLCL(16:1(11Z)/0:0/16:1(9Z)/24:1(9Z)); enzyme: Cardiolipin-specific deacylase 1, mitochondrial; found in 2 microbes, among them Saccharomyces cerevisiae, Schizosaccharomyces pombe; source RHEA
CL(16:1(11Z)/16:1(11Z)/18:0/18:1(11Z)) => 2-MLCL(16:1(11Z)/0:0/18:0/18:1(11Z)); enzyme: Cardiolipin-specific deacylase 1, mitochondrial; found in 2 microbes, among them Saccharomyces cerevisiae, Schizosaccharomyces pombe; source RHEA
CL(16:1(11Z)/16:1(11Z)/18:0/18:1(9Z)) => 2-MLCL(16:1(11Z)/0:0/18:0/18:1(9Z)); enzyme: Cardiolipin-specific deacylase 1, mitochondrial; found in 2 microbes, among them Saccharomyces cerevisiae, Schizosaccharomyces pombe; source RHEA
CL(16:1(11Z)/16:1(11Z)/18:0/20:0) => 2-MLCL(16:1(11Z)/0:0/18:0/20:0); enzyme: Cardiolipin-specific deacylase 1, mitochondrial; found in 2 microbes, among them Saccharomyces cerevisiae, Schizosaccharomyces pombe; source RHEA
CL(16:1(11Z)/16:1(11Z)/18:0/20:1(11Z)) => 2-MLCL(16:1(11Z)/0:0/18:0/20:1(11Z)); enzyme: Cardiolipin-specific deacylase 1, mitochondrial; found in 2 microbes, among them Saccharomyces cerevisiae, Schizosaccharomyces pombe; source RHEA
CL(16:1(11Z)/16:1(11Z)/18:0/20:1(13Z)) => 2-MLCL(16:1(11Z)/0:0/18:0/20:1(13Z)); enzyme: Cardiolipin-specific deacylase 1, mitochondrial; found in 2 microbes, among them Saccharomyces cerevisiae, Schizosaccharomyces pombe; source RHEA
CL(16:1(11Z)/16:1(11Z)/18:0/22:0) => 2-MLCL(16:1(11Z)/0:0/18:0/22:0); enzyme: Cardiolipin-specific deacylase 1, mitochondrial; found in 2 microbes, among them Saccharomyces cerevisiae, Schizosaccharomyces pombe; source RHEA
CL(16:1(11Z)/16:1(11Z)/18:0/22:1(11Z)) => 2-MLCL(16:1(11Z)/0:0/18:0/22:1(11Z)); enzyme: Cardiolipin-specific deacylase 1, mitochondrial; found in 2 microbes, among them Saccharomyces cerevisiae, Schizosaccharomyces pombe; source RHEA
CL(16:1(11Z)/16:1(11Z)/18:0/22:1(9Z)) => 2-MLCL(16:1(11Z)/0:0/18:0/22:1(9Z)); enzyme: Cardiolipin-specific deacylase 1, mitochondrial; found in 2 microbes, among them Saccharomyces cerevisiae, Schizosaccharomyces pombe; source RHEA
CL(16:1(11Z)/16:1(11Z)/18:1(11Z)/20:0) => 2-MLCL(16:1(11Z)/0:0/18:1(11Z)/20:0); enzyme: Cardiolipin-specific deacylase 1, mitochondrial; found in 2 microbes, among them Saccharomyces cerevisiae, Schizosaccharomyces pombe; source RHEA
CL(16:1(11Z)/16:1(11Z)/18:1(11Z)/20:1(11Z)) => 2-MLCL(16:1(11Z)/0:0/18:1(11Z)/20:1(11Z)); enzyme: Cardiolipin-specific deacylase 1, mitochondrial; found in 2 microbes, among them Saccharomyces cerevisiae, Schizosaccharomyces pombe; source RHEA
CL(16:1(11Z)/16:1(11Z)/18:1(11Z)/20:1(13Z)) => 2-MLCL(16:1(11Z)/0:0/18:1(11Z)/20:1(13Z)); enzyme: Cardiolipin-specific deacylase 1, mitochondrial; found in 2 microbes, among them Saccharomyces cerevisiae, Schizosaccharomyces pombe; source RHEA
CL(16:1(11Z)/16:1(11Z)/18:1(11Z)/22:0) => 2-MLCL(16:1(11Z)/0:0/18:1(11Z)/22:0); enzyme: Cardiolipin-specific deacylase 1, mitochondrial; found in 2 microbes, among them Saccharomyces cerevisiae, Schizosaccharomyces pombe; source RHEA
CL(16:1(11Z)/16:1(11Z)/18:1(11Z)/22:1(11Z)) => 2-MLCL(16:1(11Z)/0:0/18:1(11Z)/22:1(11Z)); enzyme: Cardiolipin-specific deacylase 1, mitochondrial; found in 2 microbes, among them Saccharomyces cerevisiae, Schizosaccharomyces pombe; source RHEA
CL(16:1(11Z)/16:1(11Z)/18:1(11Z)/22:1(9Z)) => 2-MLCL(16:1(11Z)/0:0/18:1(11Z)/22:1(9Z)); enzyme: Cardiolipin-specific deacylase 1, mitochondrial; found in 2 microbes, among them Saccharomyces cerevisiae, Schizosaccharomyces pombe; source RHEA
CL(16:1(11Z)/16:1(11Z)/18:1(9Z)/20:0) => 2-MLCL(16:1(11Z)/0:0/18:1(9Z)/20:0); enzyme: Cardiolipin-specific deacylase 1, mitochondrial; found in 2 microbes, among them Saccharomyces cerevisiae, Schizosaccharomyces pombe; source RHEA
CL(16:1(11Z)/16:1(11Z)/18:1(9Z)/20:1(11Z)) => 2-MLCL(16:1(11Z)/0:0/18:1(9Z)/20:1(11Z)); enzyme: Cardiolipin-specific deacylase 1, mitochondrial; found in 2 microbes, among them Saccharomyces cerevisiae, Schizosaccharomyces pombe; source RHEA
CL(16:1(11Z)/16:1(11Z)/18:1(9Z)/20:1(13Z)) => 2-MLCL(16:1(11Z)/0:0/18:1(9Z)/20:1(13Z)); enzyme: Cardiolipin-specific deacylase 1, mitochondrial; found in 2 microbes, among them Saccharomyces cerevisiae, Schizosaccharomyces pombe; source RHEA
CL(16:1(11Z)/16:1(11Z)/18:1(9Z)/22:0) => 2-MLCL(16:1(11Z)/0:0/18:1(9Z)/22:0); enzyme: Cardiolipin-specific deacylase 1, mitochondrial; found in 2 microbes, among them Saccharomyces cerevisiae, Schizosaccharomyces pombe; source RHEA
CL(16:1(11Z)/16:1(11Z)/18:1(9Z)/22:1(11Z)) => 2-MLCL(16:1(11Z)/0:0/18:1(9Z)/22:1(11Z)); enzyme: Cardiolipin-specific deacylase 1, mitochondrial; found in 2 microbes, among them Saccharomyces cerevisiae, Schizosaccharomyces pombe; source RHEA
CL(16:1(11Z)/16:1(11Z)/18:1(9Z)/22:1(9Z)) => 2-MLCL(16:1(11Z)/0:0/18:1(9Z)/22:1(9Z)); enzyme: Cardiolipin-specific deacylase 1, mitochondrial; found in 2 microbes, among them Saccharomyces cerevisiae, Schizosaccharomyces pombe; source RHEA
CL(16:1(11Z)/16:1(11Z)/20:0/20:1(11Z)) => 2-MLCL(16:1(11Z)/0:0/20:0/20:1(11Z)); enzyme: Cardiolipin-specific deacylase 1, mitochondrial; found in 2 microbes, among them Saccharomyces cerevisiae, Schizosaccharomyces pombe; source RHEA
CL(16:1(11Z)/16:1(11Z)/20:0/20:1(13Z)) => 2-MLCL(16:1(11Z)/0:0/20:0/20:1(13Z)); enzyme: Cardiolipin-specific deacylase 1, mitochondrial; found in 2 microbes, among them Saccharomyces cerevisiae, Schizosaccharomyces pombe; source RHEA
CL(16:1(11Z)/16:1(9Z)/16:1(11Z)/16:1(11Z)) => 2-MLCL(16:1(11Z)/16:1(11Z)/16:1(11Z)/0:0); enzyme: Cardiolipin-specific deacylase 1, mitochondrial; found in 2 microbes, among them Saccharomyces cerevisiae, Schizosaccharomyces pombe; source RHEA
CL(16:1(11Z)/16:1(9Z)/16:1(11Z)/16:1(9Z)) => 2-MLCL(16:1(11Z)/0:0/16:1(11Z)/16:1(9Z)); enzyme: Cardiolipin-specific deacylase 1, mitochondrial; found in 2 microbes, among them Saccharomyces cerevisiae, Schizosaccharomyces pombe; source RHEA
CL(16:1(11Z)/16:1(9Z)/16:1(11Z)/18:0) => 2-MLCL(16:1(11Z)/0:0/16:1(11Z)/18:0); enzyme: Cardiolipin-specific deacylase 1, mitochondrial; found in 2 microbes, among them Saccharomyces cerevisiae, Schizosaccharomyces pombe; source RHEA
CL(16:1(11Z)/16:1(9Z)/16:1(11Z)/18:1(11Z)) => 2-MLCL(16:1(11Z)/0:0/16:1(11Z)/18:1(11Z)); enzyme: Cardiolipin-specific deacylase 1, mitochondrial; found in 2 microbes, among them Saccharomyces cerevisiae, Schizosaccharomyces pombe; source RHEA
CL(16:1(11Z)/16:1(9Z)/16:1(11Z)/18:1(9Z)) => 2-MLCL(16:1(11Z)/0:0/16:1(11Z)/18:1(9Z)); enzyme: Cardiolipin-specific deacylase 1, mitochondrial; found in 2 microbes, among them Saccharomyces cerevisiae, Schizosaccharomyces pombe; source RHEA
CL(16:1(11Z)/16:1(9Z)/16:1(11Z)/20:0) => 2-MLCL(16:1(11Z)/0:0/16:1(11Z)/20:0); enzyme: Cardiolipin-specific deacylase 1, mitochondrial; found in 2 microbes, among them Saccharomyces cerevisiae, Schizosaccharomyces pombe; source RHEA
CL(16:1(11Z)/16:1(9Z)/16:1(11Z)/20:1(11Z)) => 2-MLCL(16:1(11Z)/20:1(11Z)/16:1(11Z)/0:0); enzyme: Cardiolipin-specific deacylase 1, mitochondrial; found in 2 microbes, among them Saccharomyces cerevisiae, Schizosaccharomyces pombe; source RHEA
CL(16:1(11Z)/16:1(9Z)/16:1(11Z)/20:1(13Z)) => 2-MLCL(16:1(11Z)/20:1(13Z)/16:1(11Z)/0:0); enzyme: Cardiolipin-specific deacylase 1, mitochondrial; found in 2 microbes, among them Saccharomyces cerevisiae, Schizosaccharomyces pombe; source RHEA
CL(16:1(11Z)/16:1(9Z)/16:1(11Z)/22:0) => 2-MLCL(16:1(11Z)/0:0/16:1(11Z)/22:0); enzyme: Cardiolipin-specific deacylase 1, mitochondrial; found in 2 microbes, among them Saccharomyces cerevisiae, Schizosaccharomyces pombe; source RHEA
CL(16:1(11Z)/16:1(9Z)/16:1(11Z)/22:1(11Z)) => 2-MLCL(16:1(11Z)/0:0/16:1(11Z)/22:1(11Z)); enzyme: Cardiolipin-specific deacylase 1, mitochondrial; found in 2 microbes, among them Saccharomyces cerevisiae, Schizosaccharomyces pombe; source RHEA
CL(16:1(11Z)/16:1(9Z)/16:1(11Z)/22:1(9Z)) => 2-MLCL(16:1(11Z)/0:0/16:1(11Z)/22:1(9Z)); enzyme: Cardiolipin-specific deacylase 1, mitochondrial; found in 2 microbes, among them Saccharomyces cerevisiae, Schizosaccharomyces pombe; source RHEA
CL(16:1(11Z)/16:1(9Z)/16:1(11Z)/24:0) => 2-MLCL(16:1(11Z)/0:0/16:1(11Z)/24:0); enzyme: Cardiolipin-specific deacylase 1, mitochondrial; found in 2 microbes, among them Saccharomyces cerevisiae, Schizosaccharomyces pombe; source RHEA
CL(16:1(11Z)/16:1(9Z)/16:1(11Z)/24:1(11Z)) => 2-MLCL(16:1(11Z)/0:0/16:1(11Z)/24:1(11Z)); enzyme: Cardiolipin-specific deacylase 1, mitochondrial; found in 2 microbes, among them Saccharomyces cerevisiae, Schizosaccharomyces pombe; source RHEA
CL(16:1(11Z)/16:1(9Z)/16:1(11Z)/24:1(9Z)) => 2-MLCL(16:1(11Z)/0:0/16:1(11Z)/24:1(9Z)); enzyme: Cardiolipin-specific deacylase 1, mitochondrial; found in 2 microbes, among them Saccharomyces cerevisiae, Schizosaccharomyces pombe; source RHEA
CL(16:1(11Z)/16:1(9Z)/16:1(9Z)/16:1(11Z)) => 2-MLCL(16:1(11Z)/0:0/16:1(9Z)/16:1(9Z)); enzyme: Cardiolipin-specific deacylase 1, mitochondrial; found in 2 microbes, among them Saccharomyces cerevisiae, Schizosaccharomyces pombe; source RHEA
CL(16:1(11Z)/16:1(9Z)/16:1(9Z)/16:1(9Z)) => 2-MLCL(16:1(11Z)/0:0/16:1(9Z)/16:1(9Z)); enzyme: Cardiolipin-specific deacylase 1, mitochondrial; found in 2 microbes, among them Saccharomyces cerevisiae, Schizosaccharomyces pombe; source RHEA
CL(16:1(11Z)/16:1(9Z)/16:1(9Z)/18:0) => 2-MLCL(16:1(11Z)/0:0/16:1(9Z)/18:0); enzyme: Cardiolipin-specific deacylase 1, mitochondrial; found in 2 microbes, among them Saccharomyces cerevisiae, Schizosaccharomyces pombe; source RHEA
CL(16:1(11Z)/16:1(9Z)/16:1(9Z)/18:1(11Z)) => 2-MLCL(16:1(11Z)/0:0/16:1(9Z)/18:1(11Z)); enzyme: Cardiolipin-specific deacylase 1, mitochondrial; found in 2 microbes, among them Saccharomyces cerevisiae, Schizosaccharomyces pombe; source RHEA
CL(16:1(11Z)/16:1(9Z)/16:1(9Z)/18:1(9Z)) => 2-MLCL(16:1(11Z)/0:0/16:1(9Z)/18:1(9Z)); enzyme: Cardiolipin-specific deacylase 1, mitochondrial; found in 2 microbes, among them Saccharomyces cerevisiae, Schizosaccharomyces pombe; source RHEA
CL(16:1(11Z)/16:1(9Z)/16:1(9Z)/20:0) => 2-MLCL(16:1(11Z)/0:0/16:1(9Z)/20:0); enzyme: Cardiolipin-specific deacylase 1, mitochondrial; found in 2 microbes, among them Saccharomyces cerevisiae, Schizosaccharomyces pombe; source RHEA
CL(16:1(11Z)/16:1(9Z)/16:1(9Z)/20:1(11Z)) => 2-MLCL(16:1(11Z)/0:0/16:1(9Z)/20:1(11Z)); enzyme: Cardiolipin-specific deacylase 1, mitochondrial; found in 2 microbes, among them Saccharomyces cerevisiae, Schizosaccharomyces pombe; source RHEA
CL(16:1(11Z)/16:1(9Z)/16:1(9Z)/20:1(13Z)) => 2-MLCL(16:1(11Z)/0:0/16:1(9Z)/20:1(13Z)); enzyme: Cardiolipin-specific deacylase 1, mitochondrial; found in 2 microbes, among them Saccharomyces cerevisiae, Schizosaccharomyces pombe; source RHEA
CL(16:1(11Z)/16:1(9Z)/16:1(9Z)/22:0) => 2-MLCL(16:1(11Z)/0:0/16:1(9Z)/22:0); enzyme: Cardiolipin-specific deacylase 1, mitochondrial; found in 2 microbes, among them Saccharomyces cerevisiae, Schizosaccharomyces pombe; source RHEA
CL(16:1(11Z)/16:1(9Z)/16:1(9Z)/22:1(11Z)) => 2-MLCL(16:1(11Z)/0:0/16:1(9Z)/22:1(11Z)); enzyme: Cardiolipin-specific deacylase 1, mitochondrial; found in 2 microbes, among them Saccharomyces cerevisiae, Schizosaccharomyces pombe; source RHEA
CL(16:1(11Z)/16:1(9Z)/16:1(9Z)/22:1(9Z)) => 2-MLCL(16:1(11Z)/0:0/16:1(9Z)/22:1(9Z)); enzyme: Cardiolipin-specific deacylase 1, mitochondrial; found in 2 microbes, among them Saccharomyces cerevisiae, Schizosaccharomyces pombe; source RHEA
CL(16:1(11Z)/16:1(9Z)/16:1(9Z)/24:0) => 2-MLCL(16:1(11Z)/0:0/16:1(9Z)/24:0); enzyme: Cardiolipin-specific deacylase 1, mitochondrial; found in 2 microbes, among them Saccharomyces cerevisiae, Schizosaccharomyces pombe; source RHEA
CL(16:1(11Z)/16:1(9Z)/16:1(9Z)/24:1(11Z)) => 2-MLCL(16:1(11Z)/0:0/16:1(9Z)/24:1(11Z)); enzyme: Cardiolipin-specific deacylase 1, mitochondrial; found in 2 microbes, among them Saccharomyces cerevisiae, Schizosaccharomyces pombe; source RHEA
CL(16:1(11Z)/16:1(9Z)/16:1(9Z)/24:1(9Z)) => 2-MLCL(16:1(11Z)/0:0/16:1(9Z)/24:1(9Z)); enzyme: Cardiolipin-specific deacylase 1, mitochondrial; found in 2 microbes, among them Saccharomyces cerevisiae, Schizosaccharomyces pombe; source RHEA
CL(16:1(11Z)/16:1(9Z)/18:0/18:1(11Z)) => 2-MLCL(16:1(11Z)/0:0/18:0/18:1(11Z)); enzyme: Cardiolipin-specific deacylase 1, mitochondrial; found in 2 microbes, among them Saccharomyces cerevisiae, Schizosaccharomyces pombe; source RHEA
CL(16:1(11Z)/16:1(9Z)/18:0/18:1(9Z)) => 2-MLCL(16:1(11Z)/0:0/18:0/18:1(9Z)); enzyme: Cardiolipin-specific deacylase 1, mitochondrial; found in 2 microbes, among them Saccharomyces cerevisiae, Schizosaccharomyces pombe; source RHEA
CL(16:1(11Z)/16:1(9Z)/18:0/20:0) => 2-MLCL(16:1(11Z)/0:0/18:0/20:0); enzyme: Cardiolipin-specific deacylase 1, mitochondrial; found in 2 microbes, among them Saccharomyces cerevisiae, Schizosaccharomyces pombe; source RHEA
CL(16:1(11Z)/16:1(9Z)/18:0/20:1(11Z)) => 2-MLCL(16:1(11Z)/0:0/18:0/20:1(11Z)); enzyme: Cardiolipin-specific deacylase 1, mitochondrial; found in 2 microbes, among them Saccharomyces cerevisiae, Schizosaccharomyces pombe; source RHEA
CL(16:1(11Z)/16:1(9Z)/18:0/20:1(13Z)) => 2-MLCL(16:1(11Z)/0:0/18:0/20:1(13Z)); enzyme: Cardiolipin-specific deacylase 1, mitochondrial; found in 2 microbes, among them Saccharomyces cerevisiae, Schizosaccharomyces pombe; source RHEA
CL(16:1(11Z)/16:1(9Z)/18:0/22:0) => 2-MLCL(16:1(11Z)/0:0/18:0/22:0); enzyme: Cardiolipin-specific deacylase 1, mitochondrial; found in 2 microbes, among them Saccharomyces cerevisiae, Schizosaccharomyces pombe; source RHEA
CL(16:1(11Z)/16:1(9Z)/18:0/22:1(11Z)) => 2-MLCL(16:1(11Z)/0:0/18:0/22:1(11Z)); enzyme: Cardiolipin-specific deacylase 1, mitochondrial; found in 2 microbes, among them Saccharomyces cerevisiae, Schizosaccharomyces pombe; source RHEA
CL(16:1(11Z)/18:0/18:0/18:1(11Z)) => 2-MLCL(16:1(11Z)/0:0/18:0/18:1(11Z)); enzyme: Cardiolipin-specific deacylase 1, mitochondrial; found in 2 microbes, among them Saccharomyces cerevisiae, Schizosaccharomyces pombe; source RHEA
CL(16:1(11Z)/18:0/18:0/18:1(9Z)) => 2-MLCL(16:1(11Z)/0:0/18:0/18:1(9Z)); enzyme: Cardiolipin-specific deacylase 1, mitochondrial; found in 2 microbes, among them Saccharomyces cerevisiae, Schizosaccharomyces pombe; source RHEA
CL(16:1(11Z)/18:0/18:0/20:0) => 2-MLCL(16:1(11Z)/0:0/18:0/20:0); enzyme: Cardiolipin-specific deacylase 1, mitochondrial; found in 2 microbes, among them Saccharomyces cerevisiae, Schizosaccharomyces pombe; source RHEA
CL(16:1(11Z)/18:0/18:0/20:1(11Z)) => 2-MLCL(16:1(11Z)/0:0/18:0/20:1(11Z)); enzyme: Cardiolipin-specific deacylase 1, mitochondrial; found in 2 microbes, among them Saccharomyces cerevisiae, Schizosaccharomyces pombe; source RHEA
CL(16:1(11Z)/18:0/18:0/20:1(13Z)) => 2-MLCL(16:1(11Z)/0:0/18:0/20:1(13Z)); enzyme: Cardiolipin-specific deacylase 1, mitochondrial; found in 2 microbes, among them Saccharomyces cerevisiae, Schizosaccharomyces pombe; source RHEA
CL(16:1(11Z)/18:0/18:1(11Z)/18:1(11Z)) => 2-MLCL(16:1(11Z)/0:0/18:1(11Z)/18:1(11Z)); enzyme: Cardiolipin-specific deacylase 1, mitochondrial; found in 2 microbes, among them Saccharomyces cerevisiae, Schizosaccharomyces pombe; source RHEA
CL(16:1(11Z)/18:0/18:1(11Z)/18:1(9Z)) => 2-MLCL(16:1(11Z)/0:0/18:1(11Z)/18:1(9Z)); enzyme: Cardiolipin-specific deacylase 1, mitochondrial; found in 2 microbes, among them Saccharomyces cerevisiae, Schizosaccharomyces pombe; source RHEA

Reaction type: Deacylation